Reaction class: C1z-C5a:O2x-*:C1b+C1y+O1a-C1b+C1c+O5a; O1a-O2b:*-P1b:C1b-C1b; O2x-O1a:C1z-*:C1x-C1b
KEGG reaction class RC01069 (atom-type changes at the reaction centre, the different atoms and the matched atoms)

[Substrate-product pairs]
- L-Sorbose / Sorbose 1-phosphate
- D-Ribulose / D-Ribulose 1-phosphate

[Reactions]
- Protein N(pi)-phospho-L-histidine + L-Sorbose <=> Protein histidine + Sorbose 1-phosphate (R04076)
- ATP + D-Ribulose <=> ADP + D-Ribulose 1-phosphate (R12695)

[Pathways]
- Pentose and glucuronate interconversions (rn00040)
- Fructose and mannose metabolism (rn00051)
- Metabolic pathways (rn01100)

[Orthologs]
- L-fuculokinase [EC:2.7.1.51] (K00879)
- sorbose PTS system EIIA component [EC:2.7.1.206] (K02812)
- sorbose PTS system EIIB component [EC:2.7.1.206] (K02813)
- sorbose PTS system EIIC component (K02814)
- sorbose PTS system EIID component (K02815)
